Type: chemical
Organism: Homo sapiens

Targets:
- [this chemical] down-regulates PIK3CD by chemical inhibition. Other
- [this chemical] down-regulates the activity of PIK3CG by chemical inhibition. PMID 22037378
- [this chemical] down-regulates PIK3CG by chemical inhibition. Other

Regulator: 3-[2,4-diamino-7-(3-hydroxyphenyl)-6-pteridinyl]phenol
Identifier: CHEBI:94691